SynGO synapse annotation of Kcnj4
Organism: Mus musculus
Type: Gene Ontology causal activity model
Rationale: Fig. 2. Immunohistochemistry of Kir2.3 (KCNJ4) in mouse brain. - strong immunoreactivity was found in the olfactory bulb (OB), olfactory tubercle (Tu), neocortex (Cx), caudate putamen (CP), and hippocampus (Hip) - weak immunoreactivity was found in the inferior colliculus (IC); no immunoreactivity was found in the cerebellum (Cb) - immunoreactivity was strongly developed in the external plexiform layer (EPL) and weakly developed in the mitral cell layer (MCL) and granule cell layer (GRL) - no immunoreactivity was found in the olfactory nerve layer (ONL) or the glomerular layer (GL) Fig. 3. Subcellular localization of Kir2.3 immunoreactivity in mouse olfactory bulb (OB) shows strong enrichment at the excitatory postsynaptic membrane. Fig4. IP+WB were used to detect PDZ domain-containing proteins coisolated with Kir2.3. PSD-95 (DLG4) and chapsyn-110 (DLG2) were found in the immunocomplex, but SAP102 (DLG3), SAP97(DLG1), S-SCAM (Magi2), and ZO-1 (TJP1) were not. based on the protein's transmembrane topology, "integral component of ..." was selected.. Experimental description: "Immunoelectron microscopy. Postembedding immunogold electron-microscopic examination was performed with mouse brain fixed by" "A rabbit polyclonal antibody (mI3C3)was generated against a synthetic polypeptide, LGLEAGSKEEAGIIRMLEFGSHL, corresponding to amino acids 400-422 of mouse Kir2.3 (PMID:801364)"
Gene products: Kcnj4

Annotated activities:
1. activity of Kcnj4 [PMID 11997254]
   occurs in: postsynaptic membrane (part of glutamatergic synapse (part of brain)) [PMID 11997254]